Vancomycin (part 1 of 2)
Mus musculus, Comparative Toxicogenomics Database, MeSH D014640

Vancomycin results in decreased expression of mRNA:
- Abca1, Acot9, Acsl4, Acta2, Actn1, Adamts1, Adgre5, Aebp1, Agrn, Ahnak, Akap12, Akr1b8, Aldh1a2, Ampd3, Angptl4, Ano6, Anxa1, Anxa2, Anxa3, Anxa5, Aoc1, Apex1, Arg2, Arhgdib, Armcx3, Arpc1b, Arrb2, Axl, B2m, Bag2, Bcam, Bcl10, Bgn, Bicc1, Birc3, Blnk, Bnip2, Bspry, Bst1, Bst2, C1qa, C1qb, C1ra, C1s1, C3, C4b, Cald1, Capg, Capn2, Cavin3, Cbfb, Ccn4, Cd14, Cd151, Cd24a, Cd47, Cd52, Cd74, Cd9, Cdh11, Cdk6, Cdkn1a, Cdkn2d, Cdt1, Cfh, Cfi, Cgn, Cklf, Cks1b, Clca1, Cldn1, Cldn3, Cldn7, Clic1, Clu, Cmtm3, Cnn2, Cnp, Col18a1, Col1a2, Col3a1, Col4a1, Col4a2, Col5a2, Col6a1, Col6a3, Col8a1, Coro1c, Cp, Cpe, Crem, Crip1, Csf2ra, Csnk1e, Csrp1, Cstb, Ctps1, Ctsc, Ctsd, Ctsl, Ctss, Cttnbp2nl, Cx3cl1, Cxadr, Cxcl16, Cyb561, Cyp1b1, Cyp27b1, Dap, Ddah2, Dnmt1, Dtx3l, Dtx4, Dynll1, Efemp1, Efemp2, Efhd2, Ehd4, Eif1a, Eif2ak2, Eif4a1, Eif4ebp1, Eif6, Elf3, Emilin1, Emp1, Emp2, Emp3, Enc1, Ercc1, Erh, Esyt1, Ets2, Evl, Exoc6, F2r, F2rl1, F3, Fbn1, Fbxo39, Fbxw17, Fga, Flna, Flot1, Fn1, Fosl2, Frk, Fscn1, Fst, Fstl1 (PMID 18930951)
- Fxyd5, Gas5, Gbp2, Gbp6, Gda, Gmds, Gnai2, Gnb1, Gng10, Golm1, Gpc3, Gpm6b, Gpsm3, Grn, Gucy1a1, Gusb, Gvin1, H2-Aa, H2-Ab1, H2ac7, H2ax, H2-D1, H2-Ea, H2-Eb1, H2-K1, H6pd, Havcr1, Hmga1, Hmgb2, Hmox1, Hnrnpa1, Hspb1, Icam1, Ier5, Ifi27, Ifi35, Ifi44, Ifi44l, Ifi47, Ifih1, Ifit2, Ifit3, Ifitm1, Ifitm3, Ifngr1, Igsf8, Igtp, Iigp1, Il6st, Iqgap1, Irf1, Irf8, Irf9, Irgm1, Irgm2, Itga3, Itgb1, Jpt1, Kank3, Kcnk1, Kctd1, Kif22, Klf6, Kpna2, Kpnb1, Krt18, Krt7, Krt8, Lamc2, Laptm5, Lcp1, Lgals1, Lgals3, Lgals3bp, Lgals9, Lhfpl2, Lhfpl6, Litaf, Lmna, Lmo7, Loxl1, Ly6e, Lyn, Lyz1, Lyz2, Mad2l1, Mad2l2, Mal2, Map7d1, Mapk13, Mapk4, Marcks, Marcksl1, Mast4, Mcm4, Mcm5, Mcm7, Mfge8, Mgp, Morf4l2, Mpeg1, Mrtfb, Msn, Mt1, Mt2, Muc1, Mvp, Myadm, Myd88, Myef2, Myh9, Nasp, Nectin2, Nedd4, Nfkb1, Nfkbie, Nfkbiz, Niban1, Nid1, Nipsnap3a, Nmi, Npdc1, Npm1, Nras, Nucb2, Nudcd1, Nudt21, Nup62, Nupr1, Olfml3, Osmr, Ostf1, P4ha2, Pafah1b3, Parp12, Parp14, Parp3, Parp8, Parp9, Pcna, Pcolce, Pdgfa, Pdgfb, Pdgfrb, Pdk4, Pdlim1, Pdpn, Pea15a, Pfn1, Pgd (PMID 18930951)
- Pgm1, Pip4k2a, Pla2g4a, Pla2g7, Plac8, Plec, Plekhg2, Plin2, Plp2, Plscr1, Plscr3, Pmaip1, Pmepa1, Pold1, Ppm1m, Ppp1r14b, Pprc1, Srgn, Prmt2, Pros1, Prss23, Psmb10, Psmb8, Psmb9, Psme1, Psme2, Ptgds, Ptger4, Ptpn18, Ptpn22, Ptpn23, Ptprc, Pttg1, Pvr, Pycard, Rab13, Rab8b, Ran, Rap1b, Rarres2, Rbm3, Rbp1, Rbpms, Rcc2, Rcn1, Rcn3, Rdh10, Rfc4, Rhob, Rhobtb3, Rhoc, Rigi, Rps25, Rras, Rrm1, Rtn4, S100a10, S100a11, S100a4, S100a6, Samhd1, Sash1, Scin, Sdc1, Selenow, Sema3c, Serinc2, Serpina1b, Serpinb6a, Serpinb6b, Serpinb9, Serpine2, Serping1, Sh3bgrl3, Shisa4, Skap2, Slc14a2, Slc38a2, Slc39a14, Slc39a6, Slc41a2, Slc44a1, Slc44a2, Slc44a3, Slc7a1, Slco3a1, Smad2, Smc4, Snord22, Snrpg, Socs2, Sox4, Sparc, Sparcl1, Spon1, Sprr1a, Sptlc2, Sqle, Ssbp4, St6gal1, Stab1, Stat1, Stat3, Steap1, Stk17b, Syce2, Sytl2, Tacc2, Tacstd2, Tagln, Tagln2, Tap2, Tapbp, Tax1bp3, Tcf19, Tes, Tgfb1i1, Tgfbr2, Tgif1, Tgm1, Tgm2, Tgtp1, Timd2, Tk1, Tmcc3, Tmod3, Tmsb10, Tmsb4x, Tnfrsf12a, Tnfrsf1a, Tnip1, Topbp1, Tor3a, Tpm1, Tpm2, Tpm3, Tpm4, TPTE2, Traf2, Trex1, Trf, Trim47, Tsc22d1, Tspan4, Tspan6, Tspo, Tuba1a, Tuba1b, Tubb5, Tubb6 (PMID 18930951)
- Tuft1, Tyrobp, Ucp2, Unc13b, Unc93b1, Vasp, Vat1, Vcam1, Vcl, Vim, Vrk1, Vwa5a, Wfdc2, Zscan21, Zwint (PMID 18930951)

Vancomycin results in increased expression of mRNA:
- Aadac, Aadat, Aass, Abat, Abca13, Abcb1a, Abcb1b, Abcd4, Abhd1, Abhd14a, Abhd3, Acaa2, Acad10, Acad9, Acadsb, Acat1, Acot3, Acot4, Acox2, Acsl1, Acsm1, Acsm2, Acsm3, Acss1, Acss2, Actb, Acy1, Acy3, Adhfe1, Adk, Adra2b, Afm, Agmat, Agxt2, Ahcy, Ak4, Akr1c19, Akr1c20, Akr1d1, Akr7a5, Alb, Aldh16a1, Aldh2, Aldh4a1, Aldh5a1, Aldh6a1, Aldh7a1, Aldh8a1, Aldh9a1, Aldoc, Alpl, Amacr, Angpt1, Angptl3, Ankrd13c, Aoah, Apeh, Apom, Aqp11, Aqp3, Ar, Arhgap18, Asl, Aspa, Ass1, Atp6v1b1, Atp6v1c2, Auh, Avpr1a, B3galnt1, Bbox1, Bcar3, Bckdha, Bckdhb, Bdh1, Bdh2, Bhmt, Bhmt2, Bphl, Bpnt1, Bsnd, Btg2, C1ql3, C1qtnf12, C1qtnf3, C2cd2l, C4b, C8a, Calb1, Ca12, Ca14, Ca5a, Casr, Cat, Cavin2, Cbr1, Cbr2, Cbs, Ccs, Ccser2, Cdkl1, Ceacam1, Ceacam2, Cela1, Ces1e, CES3, Cgref1, Chpt1, Chrna4, Clcnkb, Clec2h, Cndp1, Coasy, Coq8a, Cox7a1, Cox8b, Cpeb3, Cryl1, Csad, Cth, Cubn, Cul3, Cxcl1, Cxcl12, Cyfip2, Cyp27a1, Cyp2c23, Cyp2d22, Cyp2d26, Cyp2j11, Cyp4a14, Cyp51, Dbt, Dcxr, Ddc, Ddit4, Ddt, Decr2, Dgat2, Dhrs3, Dhtkd1, Dio1, Dmgdh, Dmtn, Dnajc12, Dnajc28, Dnajc6, Dnase1, Dock9, Dpep1 (PMID 18930951)
- Dpp4, Dpyd, Dpys, Dym, Echdc3, Efhd1, Egf, Egfl6, Egr1, Ehhadh, Ell3, Elovl6, Enpp2, Entpd5, Errfi1, Esrrb, Etnk1, Evc, F13b, Faah, Fabp7, Fads6, Fah, Fahd1, Fbp1, Fbxo7, Fgf9, Fgfr3, Fmo2, Fn3k, Fos, Foxq1, Fut9, G6pc1, Gabrb3, Galm, Galnt11, Gamt, Gas2, Gatm, Gcat, Gcdh, Gcgr, Gchfr, Gcsh, Ggt1, Gjb1, Gjb2, Gk, Glul, Glyat, Gm2a, Gnmt, Gpd1, Gpm6a, Gpt, Gpx6, Gsta2, Gsta3, Gsta4, Gstk1, Gstm7, Gstz1, Gys2, H4c8, H4c9, Haao, Hao2, Herpud1, Hgd, Hibadh, Hlf, Hnf4a, Hnmt, Hpd, Hpgd, Hsd17b14, Hsd3b2, Hsd3b3, Hsd3b4, Id4, Igfbp1, Igfbp5, Igsf11, Inmt, Insig1, Insrr, Iqsec2, Irs1, Itpr2, Ivd, Kap, Kbtbd11, Kcnip2, Kcnj1, Kcnj15, Kcnk5, Khk, Kif21a, Kl, Klf12, Klf15, Kmo, Kyat3, Kynu, L2hgdh, Lactb2, Lhx1, Lin7a, Lipa, Lpar3, Lpin1, Lpl, Lrpap1, Lrrc19, Lyplal1, Malat1, Map7, Mapt, Marchf10, Mccc1, Mccc2, Mdh1, Mep1b, Mfsd2a, Mgam, Mgat3, Mgll, Miox, Mmut, Mpv17l, Mthfd1, Mtor, Mttp, Nap1l5, Nat8, Nat8f1, Nat8f3, Ndufs4, Nherf4, Nipsnap1, Nit2, Nlrp6, Nnt, Nox4, Nphs2, Npy, Nr1d1, Olfm3, Osbpl1a (PMID 18930951)
- Oxct1, P3h2, Pah, Pank1, Papss2, Pcbd1, Pcca, Pck1, Pcsk6, Pcx, Pcyt2, Pde1a, Pde9a, Pdhb, Pdk2, Pdzd2, Pecr, Pfkm, Pfn3, Pgam2, Pgap6, Pim3, Pink1, Plekha7, Polr3e, Ppara, Ppargc1a, Ppp1r16b, Ppp1r1a, Ppp1r1b, Prkaa2, Prkcz, Prlr, Prodh, Prodh2, Prss12, Ptprd, Pvalb, Pxmp2, Qdpr, Rab11fip4, Rab3ip, Rap1gap, Rdh16, Rhbg, Rhcg, Rnf186, Rtn4ip1, S100g, Sardh, Scd1, Scn4b, Scrn3, Sectm1b, Selenbp1, Sema4g, Sephs2, Serpina6, Sfrp1, Sfxn2, Sgk2, Shh, Shmt1, Shmt2, Sirt3, Slc12a1, Slc12a3, Slc13a2, Slc13a3, Slc13a4, Slc16a7, Slc16a9, Slc18a1, Slc22a12, Slc22a13, Slc67a1, Slc22a19, Slc22a4, Slc22a5, Slc22a6, Slc22a7, Slc22a8, Slc25a10, Slc25a15, Slc25a16, Slc25a25, Slc25a36, Slc26a1, Slc26a4, Slc26a7, Slc2a12, Slc2a4, Slc2a5, Slc34a1, Slc34a3, Slc36a1, Slc37a4, Slc38a3, Slc39a5, Slc39a8, Slc43a2, Slc4a1, Slc4a9, Slc5a11, Slc5a12, Slc5a2, Slc5a8, Slc5a9, Slc6a19, Slc6a20b, Slc6a4, Slc7a12, Slc7a7, Slc7a8, Slc8a1, Slc9a8, Slco1a6, Sms, Sod2, Sod3, Sord, Spp1, Spp2, Spsb4, Srr, Stab2, Stard4, Sucnr1, Suox, Susd2, Sv2a, Syde2, Syngr2, Tcea3, Tcn2, Thrb, Timp3, Tln2, Tmed6, Tmem64, Tnfaip8, Tns1, Tpk1, Tpmt, Trim63, Ttr, Ugp2, Ugt3a1, Ugt3a2, Unc5c (PMID 18930951)
- Upb1, Vegfa, Vldlr, Wfdc15b, Wnk1, Xylb, Ybx2, Zfp385b, Zmynd10 (PMID 18930951)

Vancomycin results in decreased expression of protein:
- Cat (PMID 19442074)

Interactions in context:
- [Vancomycin co-treated with Neomycin co-treated with Ampicillin co-treated with Metronidazole co-treated with Amphotericin B] results in decreased expression of ABCA1 mRNA (PMID 36464106)
- [Vancomycin co-treated with Imipenem] results in increased expression of ABCB11 mRNA (PMID 24657338)
- [Vancomycin co-treated with Neomycin co-treated with Ampicillin co-treated with Metronidazole co-treated with Amphotericin B] results in increased expression of ABCB11 mRNA (PMID 36464106)
- [Vancomycin co-treated with Imipenem] results in decreased expression of ABCB1A mRNA (PMID 24657338)
- [Vancomycin co-treated with Neomycin co-treated with Ampicillin co-treated with Metronidazole co-treated with Amphotericin B] results in increased expression of ABCB1A mRNA (PMID 36464106)
- [Sodium Selenite results in increased abundance of Selenium] inhibits the reaction [[Vancomycin co-treated with Neomycin co-treated with Ampicillin co-treated with Metronidazole co-treated with Amphotericin B] results in increased expression of ABCC2 mRNA] (PMID 36464106)
- [Vancomycin co-treated with Imipenem] affects the expression of ABCC2 mRNA (PMID 24657338)
- [Vancomycin co-treated with Neomycin co-treated with Ampicillin co-treated with Metronidazole co-treated with Amphotericin B] results in increased expression of ABCC2 mRNA (PMID 36464106)
- [Vancomycin co-treated with Imipenem] results in decreased expression of ABCC3 mRNA (PMID 24657338)
- [Vancomycin co-treated with Neomycin co-treated with Ampicillin co-treated with Metronidazole co-treated with Amphotericin B] results in increased expression of ABCC3 mRNA (PMID 36464106)
- [Sodium Selenite results in increased abundance of Selenium] inhibits the reaction [[Vancomycin co-treated with Neomycin co-treated with Ampicillin co-treated with Metronidazole co-treated with Amphotericin B] results in increased expression of ABCG2 mRNA] (PMID 36464106)
- [Vancomycin co-treated with Neomycin co-treated with Ampicillin co-treated with Metronidazole co-treated with Amphotericin B] results in increased expression of ABCG2 mRNA (PMID 36464106)
- [Sodium Selenite results in increased abundance of Selenium] inhibits the reaction [[Vancomycin co-treated with Neomycin co-treated with Ampicillin co-treated with Metronidazole co-treated with Amphotericin B] results in decreased expression of ABCG5 mRNA] (PMID 36464106)
- [Vancomycin co-treated with Imipenem] affects the expression of ABCG5 mRNA (PMID 24657338)
- [Vancomycin co-treated with Neomycin co-treated with Ampicillin co-treated with Metronidazole co-treated with Amphotericin B] results in decreased expression of ABCG5 mRNA (PMID 36464106)
- [Vancomycin co-treated with Imipenem] affects the expression of ABCG8 mRNA (PMID 24657338)
- [Vancomycin co-treated with Metronidazole co-treated with Ampicillin co-treated with Neomycin] inhibits the reaction [bisphenol A results in decreased expression of ACACA protein] (PMID 37211107)
- [Vancomycin co-treated with Neomycin co-treated with Metronidazole co-treated with elemicin] results in increased expression of ACACA mRNA (PMID 34979169)
- [Vancomycin co-treated with Metronidazole co-treated with Ampicillin co-treated with Neomycin] inhibits the reaction [bisphenol A results in decreased expression of ACACB protein] (PMID 37211107)
- [Vancomycin co-treated with Neomycin co-treated with Metronidazole co-treated with elemicin] results in increased expression of ADIPOQ mRNA (PMID 34979169)
- [Vancomycin co-treated with Imipenem] results in decreased expression of BAAT mRNA (PMID 24657338)
- [Neomycin co-treated with Metronidazole co-treated with Ampicillin co-treated with Vancomycin] inhibits the reaction [Methamphetamine results in decreased expression of CLDN5 mRNA] (PMID 35390362)
- [Neomycin co-treated with Metronidazole co-treated with Ampicillin co-treated with Vancomycin] inhibits the reaction [Methamphetamine results in decreased expression of CLDN5 protein] (PMID 35390362)
- [Ampicillin co-treated with Vancomycin co-treated with Neomycin co-treated with Metronidazole] inhibits the reaction [Dextran Sulfate results in increased expression of CSF2 protein] (PMID 31442584)
- [Ampicillin co-treated with Vancomycin co-treated with Neomycin co-treated with Metronidazole] results in decreased expression of CSF2 protein (PMID 31442584)
- [Vancomycin co-treated with Neomycin co-treated with Cilastatin, Imipenem Drug Combination] inhibits the reaction [Doxorubicin results in increased expression of CXCL9 mRNA] (PMID 32068018)
- [Vancomycin co-treated with Neomycin co-treated with Cilastatin, Imipenem Drug Combination] inhibits the reaction [Nanotubes, Carbon promotes the reaction [Doxorubicin results in increased expression of CXCL9 mRNA]] (PMID 32068018)
- [Sodium Selenite results in increased abundance of Selenium] inhibits the reaction [[Vancomycin co-treated with Neomycin co-treated with Ampicillin co-treated with Metronidazole co-treated with Amphotericin B] results in decreased expression of CYP27A1 mRNA] (PMID 36464106)
- [Vancomycin co-treated with Neomycin co-treated with Ampicillin co-treated with Metronidazole co-treated with Amphotericin B] results in decreased expression of CYP27A1 mRNA (PMID 36464106)
- [Neomycin co-treated with Ampicillin co-treated with Vancomycin co-treated with Metronidazole] inhibits the reaction [Cadmium results in increased expression of CYP7A1 mRNA] (PMID 35934034)
- [Sodium Selenite results in increased abundance of Selenium] inhibits the reaction [[Vancomycin co-treated with Neomycin co-treated with Ampicillin co-treated with Metronidazole co-treated with Amphotericin B] results in decreased expression of CYP7A1 mRNA] (PMID 36464106)
- [Vancomycin co-treated with Imipenem] results in decreased expression of CYP7A1 mRNA (PMID 24657338)
- [Vancomycin co-treated with Metronidazole co-treated with Ampicillin co-treated with Neomycin] inhibits the reaction [bisphenol A results in increased expression of CYP7A1 protein] (PMID 37211107)
- [Vancomycin co-treated with Neomycin co-treated with Ampicillin co-treated with Metronidazole co-treated with Amphotericin B] results in decreased expression of CYP7A1 mRNA (PMID 36464106)
- [Vancomycin co-treated with Neomycin co-treated with Ampicillin co-treated with Metronidazole co-treated with Amphotericin B] results in decreased expression of CYP7B1 mRNA (PMID 36464106)
- [Sodium Selenite results in increased abundance of Selenium] inhibits the reaction [[Vancomycin co-treated with Neomycin co-treated with Ampicillin co-treated with Metronidazole co-treated with Amphotericin B] results in decreased expression of CYP8B1 mRNA] (PMID 36464106)
- [Vancomycin co-treated with Imipenem] results in decreased expression of CYP8B1 mRNA (PMID 24657338)
- [Vancomycin co-treated with Neomycin co-treated with Ampicillin co-treated with Metronidazole co-treated with Amphotericin B] results in decreased expression of CYP8B1 mRNA (PMID 36464106)
- [Sodium Selenite results in increased abundance of Selenium] inhibits the reaction [[Vancomycin co-treated with Neomycin co-treated with Ampicillin co-treated with Metronidazole co-treated with Amphotericin B] results in increased expression of FASN mRNA] (PMID 36464106)
- [Vancomycin co-treated with Neomycin co-treated with Ampicillin co-treated with Metronidazole co-treated with Amphotericin B] results in increased expression of FASN mRNA (PMID 36464106)
- [Vancomycin co-treated with Neomycin co-treated with Metronidazole] inhibits the reaction [elemicin results in increased expression of FASN mRNA] (PMID 34979169)
- [Neomycin co-treated with Ampicillin co-treated with Vancomycin co-treated with Metronidazole] inhibits the reaction [Cadmium results in decreased expression of FGF15 mRNA] (PMID 35934034)
- [Neomycin co-treated with Ampicillin co-treated with Vancomycin co-treated with Metronidazole] inhibits the reaction [Cadmium results in decreased expression of FGF15 protein] (PMID 35934034)
- [Vancomycin co-treated with Neomycin co-treated with Metronidazole] promotes the reaction [Zinc Oxide analog results in increased expression of GCLM protein] (PMID 36535435)
- [Vancomycin co-treated with Metronidazole co-treated with Ampicillin co-treated with Neomycin] inhibits the reaction [bisphenol A results in decreased expression of GPBAR1 protein] (PMID 37211107)
- [Neomycin co-treated with Ampicillin co-treated with Vancomycin co-treated with Metronidazole] inhibits the reaction [Cadmium results in increased expression of GPT protein] (PMID 35934034)
- [Sodium Selenite results in increased abundance of Selenium] inhibits the reaction [[Vancomycin co-treated with Neomycin co-treated with Ampicillin co-treated with Metronidazole co-treated with Amphotericin B] results in increased activity of GPT protein] (PMID 36464106)
- [Vancomycin co-treated with Neomycin co-treated with Ampicillin co-treated with Metronidazole co-treated with Amphotericin B] results in increased activity of GPT protein (PMID 36464106)
- [Vancomycin co-treated with Neomycin co-treated with Metronidazole] inhibits the reaction [elemicin results in increased activity of GPT protein] (PMID 34979169)
- [Sodium Selenite results in increased abundance of Selenium] inhibits the reaction [[Vancomycin co-treated with Neomycin co-treated with Ampicillin co-treated with Metronidazole co-treated with Amphotericin B] results in increased expression of HMGCR mRNA] (PMID 36464106)
- [Vancomycin co-treated with Neomycin co-treated with Ampicillin co-treated with Metronidazole co-treated with Amphotericin B] results in increased expression of HMGCR mRNA (PMID 36464106)
- [Vancomycin co-treated with Neomycin co-treated with Metronidazole] promotes the reaction [Zinc Oxide analog results in increased expression of HMOX1 protein] (PMID 36535435)
- [Vancomycin co-treated with Neomycin co-treated with Metronidazole] promotes the reaction [Zinc Oxide results in increased expression of HTR4 mRNA] (PMID 36535435)
- [Vancomycin co-treated with Neomycin co-treated with Metronidazole] results in increased expression of HTR4 mRNA (PMID 36535435)
- [Gentamicins co-treated with Vancomycin co-treated with Cefoxitin co-treated with Metronidazole] inhibits the reaction [Fluorides results in increased expression of IFNG mRNA] (PMID 37269894)
- [Gentamicins co-treated with Vancomycin co-treated with Cefoxitin co-treated with Metronidazole] inhibits the reaction [Fluorides results in increased expression of IKBKB mRNA] (PMID 37269894)
- [Gentamicins co-treated with Vancomycin co-treated with Cefoxitin co-treated with Metronidazole] inhibits the reaction [Fluorides results in increased expression of IL10 mRNA] (PMID 37269894)
- [Neomycin co-treated with Metronidazole co-treated with Ampicillin co-treated with Vancomycin] inhibits the reaction [Methamphetamine results in increased secretion of IL18 protein] (PMID 35390362)
- [Gentamicins co-treated with Vancomycin co-treated with Cefoxitin co-treated with Metronidazole] inhibits the reaction [Fluorides results in increased expression of IL1B mRNA] (PMID 37269894)
- [Neomycin co-treated with Metronidazole co-treated with Ampicillin co-treated with Vancomycin] inhibits the reaction [Methamphetamine results in increased expression of and results in increased secretion of IL1B protein] (PMID 35390362)
- [Neomycin co-treated with Metronidazole co-treated with Ampicillin co-treated with Vancomycin] inhibits the reaction [Methamphetamine results in increased expression of IL1B mRNA] (PMID 35390362)
- [Vancomycin co-treated with Neomycin co-treated with Cilastatin, Imipenem Drug Combination] inhibits the reaction [Doxorubicin results in increased expression of IL1B protein] (PMID 32068018)
- [Vancomycin co-treated with Neomycin co-treated with Cilastatin, Imipenem Drug Combination] inhibits the reaction [Nanotubes, Carbon promotes the reaction [Doxorubicin results in increased expression of IL1B protein]] (PMID 32068018)
- [Ampicillin co-treated with Vancomycin co-treated with Neomycin co-treated with Metronidazole] inhibits the reaction [Dextran Sulfate results in increased expression of IL6 protein] (PMID 31442584)
- [Ampicillin co-treated with Vancomycin co-treated with Neomycin co-treated with Metronidazole] results in decreased expression of IL6 protein (PMID 31442584)
- Dextran Sulfate inhibits the reaction [[Ampicillin co-treated with Vancomycin co-treated with Neomycin co-treated with Metronidazole] results in decreased expression of IL6 protein] (PMID 31442584)
- [Gentamicins co-treated with Vancomycin co-treated with Cefoxitin co-treated with Metronidazole] inhibits the reaction [Fluorides results in increased expression of IL6 mRNA] (PMID 37269894)
- [Neomycin co-treated with Ampicillin co-treated with Vancomycin co-treated with Metronidazole] inhibits the reaction [Cadmium results in increased expression of KRT19 mRNA] (PMID 35934034)
- [Sodium Selenite results in increased abundance of Selenium] inhibits the reaction [[Vancomycin co-treated with Neomycin co-treated with Ampicillin co-treated with Metronidazole co-treated with Amphotericin B] results in increased expression of LDLR mRNA] (PMID 36464106)
- [Vancomycin co-treated with Neomycin co-treated with Ampicillin co-treated with Metronidazole co-treated with Amphotericin B] results in increased expression of LDLR mRNA (PMID 36464106)
- [Vancomycin co-treated with Neomycin co-treated with Metronidazole co-treated with elemicin] results in increased expression of LEP mRNA (PMID 34979169)
- [Sodium Selenite results in increased abundance of Selenium] inhibits the reaction [[Vancomycin co-treated with Neomycin co-treated with Ampicillin co-treated with Metronidazole co-treated with Amphotericin B] results in increased expression of LPIN1 mRNA] (PMID 36464106)
- [Vancomycin co-treated with Neomycin co-treated with Ampicillin co-treated with Metronidazole co-treated with Amphotericin B] results in increased expression of LPIN1 mRNA (PMID 36464106)
- [Vancomycin co-treated with Neomycin co-treated with Metronidazole] inhibits the reaction [elemicin results in increased expression of MLXIP mRNA] (PMID 34979169)
- [Gentamicins co-treated with Vancomycin co-treated with Cefoxitin co-treated with Metronidazole] inhibits the reaction [Fluorides results in increased expression of MYD88 mRNA] (PMID 37269894)
- [Neomycin co-treated with Metronidazole co-treated with Ampicillin co-treated with Vancomycin] inhibits the reaction [Methamphetamine results in increased expression of MYD88 mRNA] (PMID 35390362)
